Organism: Frankia alni (strain DSM 45986 / CECT 9034 / ACN14a)

Sub-pathway: L-valine from pyruvate
Step 2 of 4: Ketol-acid reductoisomerase (NADP(+)), gene ilvC (FRAAL5849), UniProt Q0RDI8, EC 1.1.1.86
  (2R)-2,3-dihydroxy-3-methylbutanoate + NADP(+) = (2S)-2-acetolactate + NADPH + H(+) [RHEA:22068]
  (2R,3R)-2,3-dihydroxy-3-methylpentanoate + NADP(+) = (S)-2-ethyl-2-hydroxy-3-oxobutanoate + NADPH + H(+) [RHEA:13493]
  Cofactors: Mg(2+)
  Function: Involved in the biosynthesis of branched-chain amino acids (BCAA). Catalyzes an alkyl-migration followed by a ketol-acid reduction of (S)-2-acetolactate (S2AL) to yield (R)-2,3-dihydroxy-isovalerate. In the isomerase reaction, S2AL is rearranged via a Mg-dependent methyl migration to produce 3-hydroxy-3-methyl-2-ketobutyrate (HMKB). In the reductase reaction, this 2-ketoacid undergoes a metal-dependent reduction by NADPH to yield (R)-2,3-dihydroxy-isovalerate.
  Evidence for the pathway: by sequence model

Pathway: L-valine biosynthesis (amino-acid biosynthesis) in Frankia alni (strain DSM 45986 / CECT 9034 / ACN14a).
